triadimefon
Homo sapiens, Comparative Toxicogenomics Database, MeSH C032910

Triadimefon results in decreased expression of mRNA:
- ABI3BP, ACTA2, ACTG2, ADGRD1, ADGRG6, ALPK2, ANKRD1, ANO4, ANXA1, ANXA3, AQP1, ASPN, ATP8B1, B3GALT2, CARD16, CAV2, CAVIN2, CCDC81, CD9, CLDN1, CNN1, CORIN, CRYAB, CCN2, DSP, ECSCR, EDN1, ELL2, ERG, FABP4, FBN1, GBP1, GLIPR1, GNA14, GUCA1A, HAPLN1, HCN1, PLAAT1, IL7R, INMT, ITGBL1, ITIH3, KALRN, KLF2, KRT18, KRT19, LINC00968, LMCD1, LRRC32, MAMDC2, MCAM, MFAP5, MGLL, MICAL2, MICB, MMP19, MYL9, NEXN, NPR3, OMD, OTOGL, PAPPA, PAWR, PLPPR4, PRICKLE1, RAB3B, RGCC, RNF144B, SERPINE1, SULF1, SULT1E1, SYNC, TAGLN, TGFB2, TIMP4, TLL1, TNFSF15, TPM1, WFDC1 (PMID 26705709)
- ACTN1, CAV1, EGF, RHOC (PMID 26238599)
- MIR1246, MIR20B, MIR363, MIR574 (PMID 23159985)

Triadimefon results in increased expression of mRNA:
- ABCG1, ACP3, ADGRF5, CHI3L1, CYP1B1, EGR1, EGR3, EREG, GABRR1, GAREM1, LMO4, LPL, MALAT1, NASP, PIP5K1B, PPP2R2B, RORB, SEMA6D, SF1, SORCS1, SPON1, SSTR2, TAC1, TCF24 (PMID 26705709)
- PLCG1, RAC2 (PMID 26238599)
- ABCB1 (PMID 19409404)

Triadimefon analog results in decreased expression of mRNA:
- ACTN1, CAV1, CSF1, ITGA4, ITGB3, MMP9, RHOB, RHOC (PMID 26238599)

Triadimefon results in decreased activity of protein:
- AR, EPHA2 (PMID 21251949)
- CYP19A1 (PMID 10806373)
- CYP51A1 (PMID 16989930)

Triadimefon analog results in increased expression of mRNA:
- RAC2 (PMID 26238599)

Interactions in context:
- triadimefon inhibits the reaction [Metribolone results in increased activity of AR protein] (PMID 18324785)
- [N-(2,3-dichloro-4-hydroxyphenyl)-1-methylcyclohexanecarboxamide co-treated with pyrimethanil co-treated with Fenitrothion co-treated with triadimefon co-treated with quinoxyfen co-treated with penconazole] results in increased expression of CYP3A4 mRNA (PMID 25028461)
- triadimefon binds to and results in increased activity of ESR1 protein (PMID 10789375)
- [N-(2,3-dichloro-4-hydroxyphenyl)-1-methylcyclohexanecarboxamide co-treated with pyrimethanil co-treated with Fenitrothion co-treated with triadimefon co-treated with quinoxyfen co-treated with penconazole] results in increased activity of NR1I2 protein (PMID 25028461)
- triadimefon binds to and results in increased activity of NR1I2 protein (PMID 21115097)

Effects on cell and tissue processes:
- triadimefon affects androgen receptor signaling pathway, in Cell Line (PMID 39365753)
- triadimefon affects intracellular estrogen receptor signaling pathway, in Cell Line (PMID 39365753)
- triadimefon analog results in decreased neural crest cell migration, in Neural Stem Cells, Cell Line (PMID 26238599)
- triadimefon results in decreased neural crest cell migration, in Neural Stem Cells, Cell Line (PMID 26238599)
- triadimefon affects regulation of steroid biosynthetic process, in Adrenal Cortex, Cell Line, Tumor (PMID 26781511)
